Phloroglucinol
Ovis aries, Comparative Toxicogenomics Database, MeSH D010696

Effects on cell and tissue processes:
- Phloroglucinol results in decreased alditol:NADP+ 1-oxidoreductase activity, in Kidney (PMID 28557170)
